multiple organisms: enzymatic reactions outside pathways, EC 3.6

Source: MetaCyc

Reactions:
- P1,P3-bis(5'-adenosyl) triphosphate + H2O => 2 H+ + AMP + ADP (EC 3.6.1.29; BIS5-ADENOSYL-TRIPHOSPHATASE-RXN)
   enzyme: P1,P3-bis(5'-adenosyl) triphosphate hydrolase [Escherichia coli], encoded by ushA (b0480); located in periplasm (sensu Gram-negative Bacteria)
- IDP + H2O => IMP + phosphate + H+ (EC 3.6.1.64; RXN-14003)
   enzyme: IDP phosphatase, gene not recorded (protein nucleoside diphosphate phosphatase)
   enzyme: inosine diphosphate phosphatase [Homo sapiens], encoded by NUDT16 (Q96DE0); cofactors: Mg2+
- 1D-myoinositol 5-diphosphate 1,2,3,4,6-pentakisphosphate + H2O => phytate + phosphate + H+ (EC 3.6.1.52; RXN-10964)
   enzyme: 5-diphosphoinositol pentakisphosphate phosphohydrolase [Homo sapiens], encoded by NUDT3 (O95989); activated by Mg2+
   enzyme: diphosphoinositol pentakisphosphate phosphohydrolase [Homo sapiens], encoded by NUDT10 (Q8NFP7), NUDT11 (Q96G61); activated by Mn2+; located in cytosol
   enzyme: diphosphoinositol pentakisphosphate phosphohydrolase [Homo sapiens], encoded by NUDT4 (HDCMB47P)
   enzyme: 1D-myoinositol 5-diphosphate 1,2,3,4,6-pentakisphosphate phosphatase [Saccharomyces cerevisiae], encoded by SIW14 (YNL032W); located in cytoplasm
- H2O + a nucleoside triphosphate => phosphate + a nucleoside diphosphate + H+ (EC 3.6.1.15; NUCLEOSIDE-TRIPHOSPHATASE-RXN)
   enzyme: nucleoside triphosphate phosphatase [Aquifex aeolicus], encoded by THEP1 (aq_1292)
   enzyme: nucleoside-triphosphatase [Pisum sativum], encoded by NTP1 (P52914); located in nuclear lumen
   enzyme: nucleoside-triphosphatase [Homo sapiens], encoded by NTPCR (Q9BSD7)
- triphosphate + H2O => diphosphate + phosphate + H+ (EC 3.6.1.25; TRIPHOSPHATASE-RXN)
   enzyme: inorganic triphosphatase [Escherichia coli], encoded by ygiF (b3054); activated by Mg2+; inhibited by Ca2+; located in cytosol
   enzyme: inorganic triphosphatase [Escherichia coli], encoded by ppa (b4226); cofactors: Mg2+; located in cytosol
   enzyme: triphosphate phosphatase [Escherichia coli], encoded by phoA (b0383); located in periplasm (sensu Gram-negative Bacteria)
- H2O + adenosine tetraphosphate => phosphate + ATP + H+ (EC 3.6.1.14; ADENOSINE-TETRAPHOSPHATASE-RXN)
   enzyme: adenosine tetraphosphate phosphohydrolase [Homo sapiens], encoded by NUDT11 (Q96G61), NUDT10 (Q8NFP7); activated by Mn2+; located in cytosol
- 1D-myo-inositol 3-diphosphate 1,2,4,5,6-pentakisphosphate + H2O <=> phytate + phosphate + 2 H+ (EC 3.6.1.52; RXN-10978)
   enzyme: 3-diphosphoinositol pentakisphosphate phosphohydrolase [Homo sapiens], encoded by NUDT3 (O95989)
- GDP-α-D-mannose + H2O => 2 H+ + GMP + α-D-mannose 1-phosphate (EC 3.6.1.-; RXN0-5108)
   enzyme: GDP-mannose hydrolase [Escherichia coli], encoded by nudK (b2467); cofactors: Mg2+; located in cytosol
- 1D-myo-inositol 1,5-bis(diphosphate) 2,3,4,6-tetrakisphosphate + H2O <=> H+ + 1D-myo-inositol 1-diphosphate 2,3,4,5,6-pentakisphosphate + phosphate (EC 3.6.1.52; RXN-10975)
   enzyme: 1,5-bisdiphosphoinositol tetrakisphosphate phosphohydrolase [Homo sapiens], encoded by NUDT3 (O95989)
- an adenosine-5'-diphospho-5'-(ribonucleotide)-[DNA] + H2O => AMP + a 5'-phospho-(ribonucleotide)-[DNA] + 2 H+ (EC 3.6.1.71; RXN-17914)
   enzyme: 5'-App5'-DNA adenylate hydrolase [Homo sapiens], encoded by APTX (Q7Z2E3)
- thiamine diphosphate + H2O <=> H+ + thiamine phosphate + phosphate (EC 3.6.1.-; RXN0-3542)
   enzyme: thiamin pyrophosphate hydrolase [Escherichia coli], encoded by nudJ (b1134); located in cytosol
   enzyme: thiamine diphosphate phosphatase [Saccharomyces cerevisiae], encoded by YND1 (YER005W); cofactors: Mn2+; located in Golgi membrane
- adenosine 5'-phosphosulfate + H2O => 2 H+ + sulfate + AMP (EC 3.6.2.1; ADENYLYLSULFATASE-RXN)
   enzyme: adenylylsulfate sulfohydrolase [Arabidopsis thaliana], encoded by HINT4 (At4g16566)
- ATP + H2O => ADP + phosphate + H+ (EC 3.6.1.15; ATPASE-RXN)
   enzyme: ATPase [Escherichia coli], encoded by ravA (b3746)
   enzyme: ATP phosphatase [Aquifex aeolicus], encoded by THEP1 (aq_1292)
   enzyme: ATPase [Escherichia coli], encoded by ychF (b1203); activated by ribosome; located in cytosol
   enzyme: RadD ATPase [Escherichia coli], encoded by radD (b2184); activated by ssDNA-binding protein; located in cytosol
   enzyme: ATP phosphatase, gene not recorded (protein purple acid phosphatase)
   enzyme: ATP triphosphatase [Homo sapiens], encoded by NTPCR (Q9BSD7)
   enzyme: nucleoside-triphosphate phosphatase [Arabidopsis thaliana], encoded by PAP12; located in extracellular space
- ITP + H2O => IDP + phosphate + H+ (EC 3.6.1.73; RXN0-5073)
   enzyme: ITPase [Escherichia coli], encoded by yjjX (b4394); cofactors: Mg2+; inhibited by thiamine diphosphate (competitive), GTP (competitive), ATP (competitive); located in cytosol
- 2-hydroxy-dATP + H2O => 2-hydroxy-dAMP + diphosphate + H+ (EC 3.6.1.56; RXN0-6957)
   enzyme: oxidized nucleoside triphosphate pyrophosphohydrolase [Escherichia coli], encoded by nudG (b1759); cofactors: Mg2+; located in cytosol
   enzyme: 2-hydroxy-dATP diphosphatase [Homo sapiens], encoded by MTH1 (P36639)
- a nucleoside triphosphate + 2 H2O => a nucleoside 5'-monophosphate + 2 phosphate + 2 H+ (EC 3.6.1.5; RXN-14024)
   enzyme: nucleoside triphosphate phosphatase [Glycine soja], encoded by GS50 (Q9FVC3), GS52 (Q9FVC2)
   enzyme: nucleoside triphosphate diphosphohydrolase [Homo sapiens], encoded by ENTPD1 (P49961); located in plasma membrane (sensu Animalia)
   enzyme: nucleoside triphosphate phosphatase [Saccharomyces cerevisiae], encoded by YND1 (YER005W); cofactors: Mn2+; located in Golgi membrane
   enzyme: nucleoside triphosphate phosphohydrolase [Bacillus subtilis], encoded by ytkD (BSU30630); cofactors: Mg2+
   enzyme: nucleoside triphosphate phosphohydrolase [Solanum tuberosum], encoded by RROP1 (P80595)
   enzyme: nucleoside triphosphate diphosphohydrolase [Homo sapiens], encoded by ENTPD2 (Q9Y5L3); cofactors: Ca2+; located in membrane
- dTTP + 2 H2O => dTMP + 2 phosphate + 2 H+ (EC 3.6.1.5; RXN-14200)
   enzyme: dTTP phosphohydrolase [Bacillus subtilis], encoded by ytkD (BSU30630); cofactors: Mg2+
- GDP + H2O => H+ + GMP + phosphate (EC 3.6.1.42; GUANOSINE-DIPHOSPHATASE-RXN)
   enzyme: nucleoside di- and triphosphate hydrolase [Escherichia coli], encoded by nudJ (b1134); cofactors: Mg2+; located in cytosol
   enzyme: GDP phosphatase, gene not recorded (protein nucleoside diphosphate phosphatase)
- GTP + 2 H2O => GMP + 2 phosphate + 2 H+ (EC 3.6.1.5; RXN-14201)
   enzyme: GTP phosphohydrolase [Bacillus subtilis], encoded by ytkD (BSU30630); cofactors: Mg2+
- dCTP + 2 H2O => dCMP + 2 phosphate + 2 H+ (EC 3.6.1.5; RXN-14198)
   enzyme: dCTP phosphohydrolase [Bacillus subtilis], encoded by ytkD (BSU30630); cofactors: Mg2+
- dATP + 2 H2O => dAMP + 2 phosphate + 2 H+ (EC 3.6.1.5; RXN-14195)
   enzyme: dATP phosphohydrolase [Bacillus subtilis], encoded by ytkD (BSU30630); cofactors: Mg2+
- dGTP + 2 H2O => dGMP + 2 phosphate + 2 H+ (EC 3.6.1.5; RXN-14208)
   enzyme: dGTP phosphohydrolase [Bacillus subtilis], encoded by ytkD (BSU30630); cofactors: Mg2+
- ATP + 2 H2O => AMP + 2 phosphate + 2 H+ (EC 3.6.1.5; APYRASE-RXN)
   enzyme: ATP phosphatase [Glycine soja], encoded by GS52 (Q9FVC2), GS50 (Q9FVC3)
   enzyme: ATP diphosphohydrolase [Homo sapiens], encoded by ENTPD1 (P49961); cofactors: Ca2+; located in plasma membrane (sensu Animalia)
   enzyme: ATP phosphatase [Saccharomyces cerevisiae], encoded by YND1 (YER005W); cofactors: Mn2+; located in Golgi membrane
   enzyme: ATP phosphohydrolase [Bacillus subtilis], encoded by ytkD (BSU30630); cofactors: Mg2+
   enzyme: ATP phosphohydrolase [Solanum tuberosum], encoded by RROP1 (P80595)
- dIDP + H2O => dIMP + phosphate + H+ (EC 3.6.1.64; RXN-14004)
   enzyme: deoxyinosine diphosphate phosphatase [Homo sapiens], encoded by NUDT16 (Q96DE0); cofactors: Mg2+
- dUTP + 2 H2O => dUMP + 2 phosphate + 2 H+ (EC 3.6.1.5; RXN-14199)
   enzyme: dUTP phosphohydrolase [Bacillus subtilis], encoded by ytkD (BSU30630); cofactors: Mg2+
- a 5' triphospho-[mRNA] + H2O => a 5'-phospho-[mRNA] + diphosphate + H+ (EC 3.6.1.-; RXN0-5510)
   enzyme: RNA pyrophosphohydrolase [Escherichia coli], encoded by rppH (b2830); cofactors: Mg2+
- 1D-myo-inositol 1,5-bis(diphosphate) 2,3,4,6-tetrakisphosphate + H2O <=> H+ + 1D-myoinositol 5-diphosphate 1,2,3,4,6-pentakisphosphate + phosphate (EC 3.6.1.52; RXN-10965)
   enzyme: bis(diphospho)inositol tetrakisphosphate phosphohydrolase [Homo sapiens], encoded by NUDT10 (Q8NFP7); located in cytosol
   enzyme: bis(diphospho)inositol tetrakisphosphate phosphohydrolase [Homo sapiens], encoded by NUDT3 (O95989); activated by Mg2+
   enzyme: bis(diphospho)inositol tetrakisphosphate phosphohydrolase [Homo sapiens], encoded by NUDT4 (HDCMB47P)
   enzyme: bis(diphospho)inositol tetrakisphosphate phosphohydrolase [Homo sapiens], encoded by NUDT11 (Q96G61); activated by Mn2+; located in cytosol
- a nucleoside triphosphate + H2O => a nucleoside 5'-monophosphate + diphosphate + H+ (EC 3.6.1.9; NUCLEOTIDE-PYROPHOSPHATASE-RXN)
   enzyme: nucleoside triphosphate pyrophosphohydrolase [Escherichia coli], encoded by mazG (b2781); cofactors: Mg2+; inhibited by MazE-MazF complex; located in cytosol
- a 5' diphospho-[mRNA] + H2O => a 5'-phospho-[mRNA] + phosphate + H+ (EC 3.6.1.-; RXN0-7283)
   enzyme: RNA phosphohydrolase [Escherichia coli], encoded by rppH (b2830)
- dTDP + H2O <=> dTMP + phosphate + H+ (EC 3.6.1.-; RXN-14213)
   enzyme: Putative 8-oxo-dGTP diphosphatase YtkD [Bacillus subtilis], encoded by ytkD (BSU30630)
- GTP + H2O => H+ + GDP + phosphate (EC 3.6.1.15, 3.6.5.6, 3.6.5.5, 3.6.5.4, 3.6.5.3, 3.6.5.2, 3.6.5.1, 3.6.1.-; RXN0-5462)
   enzyme: GTPase [Escherichia coli], encoded by hflX (b4173); activated by 50S ribosomal subunit, ribosome; inhibited by ATP; located in cytosol
   enzyme: GTPase [Escherichia coli], encoded by rsgA (b4161); activated by 30S ribosomal subunit; located in cytosol
   enzyme: GTPase [Escherichia coli], encoded by selB (b3590), hypB (b2727), argK (b2918); located in cytosol
   enzyme: GTPase [Escherichia coli], encoded by era (b2566); activated by K+; inhibited by GDP (competitive); located in inner membrane (sensu Gram-negative Bacteria), cytosol
   enzyme: GTPase [Escherichia coli], encoded by yeiR (b2173); activated by Zn2+; located in cytosol
   enzyme: GTPase, ribosome-stimulated [Escherichia coli], encoded by lepA (b2569); activated by ribosome; located in cytosol, inner membrane (sensu Gram-negative Bacteria)
   enzyme: GTP phosphohydrolase [Escherichia coli], encoded by appA (b0980); inhibited by fusidate (competitive), L-tartrate (competitive), sodium fluoride (competitive), oxalate; located in periplasm (sensu Gram-negative Bacteria)
   enzyme: GTPase [Escherichia coli], encoded by der (b2511); activated by GAP-like protein that activates GTPase activity of Der; located in cytosol
   enzyme: GTPase [Escherichia coli], encoded by yjiA (b4352); inhibited by Ni2+, Zn2+, Co2+; located in cytosol
   enzyme: Cancer-related nucleoside-triphosphatase [Homo sapiens], encoded by NTPCR (Q9BSD7)
   enzyme: Nucleoside-triphosphatase THEP1 [Aquifex aeolicus], encoded by THEP1 (aq_1292)
- 3,5-bisdiphosphoinositol-1D-myo-inositol 2,3,4,6-tetrakisphosphate + H2O <=> 1D-myo-inositol 3-diphosphate 1,2,4,5,6-pentakisphosphate + phosphate (EC 3.6.1.52; RXN-10976)
   enzyme: 3,5-bisdiphosphoinositol tetrakisphosphate phosphohydrolase [Homo sapiens], encoded by NUDT3 (O95989)
- a 5'-triphospho-purine-[mRNA] + H2O => a diphospho-5'-purine-3'-[mRNA] + phosphate + H+ (EC 3.6.1.74; POLYNUCLEOTIDE-5-PHOSPHATASE-RXN)
   enzyme: mRNA triphosphatase [Homo sapiens], encoded by RNGTT (O60942); located in nucleus
   enzyme: mRNA 5′-triphosphate phosphatase [Saccharomyces cerevisiae], encoded by CET1 (YPL228W); cofactors: Mg2+
- guaosine-5'-diphospho-5'-[DNA] + H2O => GMP + a 5'-phospho-[DNA] + 2 H+ (EC 3.6.1.70; RXN-17915)
   enzyme: 5'-App5'-DNA adenylate hydrolase [Homo sapiens], encoded by APTX (Q7Z2E3)
- 4-amino-2-methyl-5-(diphosphooxymethyl)pyrimidine + H2O => H+ + 4-amino-2-methyl-5-(phosphooxymethyl)pyrimidine + phosphate (EC 3.6.1.-; RXN0-3543)
   enzyme: HMP-PP hydrolase [Escherichia coli], encoded by nudJ (b1134), cof (b0446); located in cytosol
- dITP + H2O => H+ + dIMP + diphosphate (EC 3.6.1.66; RXN0-1602)
   enzyme: deoxyinosine triphosphate pyrophosphatase [Escherichia coli], encoded by rdgB (b2954); cofactors: Mg2+; located in cytosol
- a [DNA]-(3')-diphospho-(5')-guanosine + H2O => a [DNA]-nucleotide-3'-phosphate + GMP + 2 H+ (EC 3.6.1.72; RXN-17912)
   enzyme: DNA-3'pp5'G guanylate hydrolase [Homo sapiens], encoded by APTX (Q7Z2E3)
- XTP + H2O => XDP + phosphate + H+ (EC 3.6.1.73; RXN0-5074)
   enzyme: XTPase [Escherichia coli], encoded by yjjX (b4394); cofactors: Mg2+; located in cytosol
- H2O + an acyl phosphate => phosphate + a carboxylate + H+ (EC 3.6.1.7; ACYLPHOSPHATASE-RXN)
   enzyme: acylphosphatase [Escherichia coli], encoded by yccX (b0968); inhibited by phosphate (competitive); located in cytosol
- ADP-D-ribose + H2O => AMP + D-ribofuranose 5-phosphate + 2 H+ (EC 3.6.1.53, 3.6.1.13; RXN0-1441)
   enzyme: ADP-ribose pyrophosphatase [Escherichia coli], encoded by nudF (b3034); cofactors: Mg2+; located in cytosol
   enzyme: ADP-ribose pyrophosphohydrolase [Arabidopsis thaliana], encoded by AT2G04450 (At2g04450)
   enzyme: ADP-sugar pyrophosphatase [Homo sapiens], encoded by NUDT5 (HSPC115)
- adenosine pentaphosphate + H2O => adenosine tetraphosphate + phosphate + H+ (EC 3.6.1.14; RXN-10970)
   enzyme: adenosine pentaphosphate phosphohydrolase [Homo sapiens], encoded by NUDT11 (Q96G61), NUDT10 (Q8NFP7); activated by Mn2+; located in cytosol
- 8-oxo-dADP + H2O => 8-oxo-dAMP + phosphate + H+ (EC 3.6.1.-; RXN-14005)
   enzyme: 8-oxo-deoxyadenine diphosphate phosphatase [Homo sapiens], encoded by MTH3 (Q6ZVK8); cofactors: Mg2+
- an ADP-sugar + H2O => AMP + an α-D-aldose 1-phosphate + 2 H+ (EC 3.6.1.21; ADPSUGPPHOSPHAT-RXN)
   enzyme: ADP-sugar diphosphatase [Escherichia coli], encoded by nudE (b3397); cofactors: Mg2+; located in cytosol
   enzyme: ADP-sugar pyrophosphatase [Escherichia coli], encoded by nudF (b3034); cofactors: Mg2+; activated by UDP-D-glucose, glucose-1,6-bisphosphate; located in cytosol
- a CDP-diacylglycerol + H2O => a 1,2-diacyl-sn-glycerol 3-phosphate + CMP + 2 H+ (EC 3.6.1.26; CDPDIGLYPYPHOSPHA-RXN)
   enzyme: CDP-diacylglycerol diphosphatase [Escherichia coli], encoded by cdh (b3918); located in inner membrane (sensu Gram-negative Bacteria)
- a diphospho-1D-myo-inositol tetrakisphosphate + H2O <=> D-myo-inositol 1,3,4,5,6-pentakisphosphate + phosphate + H+ (EC 3.6.1.52; RXN-10963)
   enzyme: diphosphoinositol tetrakisphosphate phosphohydrolase [Homo sapiens], encoded by NUDT3 (O95989), NUDT4 (HDCMB47P)
- P1,P5-bis(5'-adenosyl) pentaphosphate + H2O => adenosine tetraphosphate + AMP + 2 H+ (EC 3.6.1.60; RXN-10774)
   enzyme: diadenosine 5',5'''-pentaphosphate hydrolase [Homo sapiens], encoded by NUDT3 (O95989); activated by Mg2+
   enzyme: diadenosine pentaphosphate phosphohydrolase [Homo sapiens], encoded by NUDT11 (Q96G61), NUDT10 (Q8NFP7); activated by Mn2+; located in cytosol
   enzyme: diadenosine 5',5'''-pentaphosphate hydrolase [Homo sapiens], encoded by NUDT4 (HDCMB47P)
- ITP + H2O => IMP + diphosphate + H+ (EC 3.6.1.66, 3.6.1.9; RXN0-6382)
   enzyme: inosine triphosphate pyrophosphatase [Escherichia coli], encoded by rdgB (b2954); cofactors: Mg2+; located in cytosol
- 1D-myo-inositol 1-diphosphate 2,3,4,5,6-pentakisphosphate + H2O <=> phytate + phosphate + H+ (EC 3.6.1.52; RXN-10977)
   enzyme: 1-diphosphoinositol pentakisphosphate phosphohydrolase [Homo sapiens], encoded by NUDT3 (O95989)
- dTTP + H2O => dTMP + diphosphate + H+ (EC 3.6.1.9; RXN0-5107)
   enzyme: dTTP pyrophosphohydrolase [Escherichia coli], encoded by nudI (b2251); located in cytosol
   enzyme: dTTP pyrophosphatase [Escherichia coli], encoded by yhdE (b3248); cofactors: Mg2+; located in cytosol
- a nucleoside diphosphate + H2O => a nucleoside 5'-monophosphate + phosphate + H+ (EC 3.6.1.6; NUCLEOSIDE-DIPHOSPHATASE-RXN)
   enzyme: nucleoside diphosphate phosphohydrolase [Homo sapiens], encoded by ENTPD4 (Q9Y227); cofactors: Ca2+; located in Golgi membrane, vacuolar membrane, lysosome
- XTP + H2O => H+ + XMP + diphosphate (EC 3.6.1.66; RXN0-1603)
   enzyme: xanthosine triphosphate pyrophosphatase [Escherichia coli], encoded by rdgB (b2954); cofactors: Mg2+; located in cytosol
- dTTP + H2O => dTDP + phosphate + H+ (EC 3.6.1.39; THYMIDINE-TRIPHOSPHATASE-RXN)
   enzyme: Putative 8-oxo-dGTP diphosphatase YtkD [Bacillus subtilis], encoded by ytkD (BSU30630)
- an adenosine-5'-diphospho-5'-[DNA] + H2O => AMP + a 5'-phospho-[DNA] + 2 H+ (EC 3.6.1.71; RXN-17913)
   enzyme: 5'-App5'-DNA adenylate hydrolase [Homo sapiens], encoded by APTX (Q7Z2E3)
- H2O + P1,P4-bis(5'-adenosyl) tetraphosphate => 2 H+ + 2 ADP (EC 3.6.1.41; 3.6.1.41-RXN)
   enzyme: diadenosine tetraphosphatase [Escherichia coli], encoded by apaH (b0049); activated by Mn2+, Co2+; inhibited by Zn2+; located in cytosol
- H2O + ATP => H+ + diphosphate + AMP (EC 3.6.1.8; ATP-PYROPHOSPHATASE-RXN)
   enzyme: ATP pyrophosphatase [Escherichia coli], encoded by ycaO (b0905); located in cytosol
- NADH + H2O => AMP + reduced β-nicotinamide D-ribonucleotide + 2 H+ (EC 3.6.1.22; RXN0-4401)
   enzyme: NADH pyrophosphatase [Arabidopsis thaliana], encoded by AT2G04450 (At2g04450)
   enzyme: NADH pyrophosphatase [Escherichia coli], encoded by nudC (b3996); cofactors: Mn2+; located in cytosol
- P1,P6-bis(5'-adenosyl) hexaphosphate + H2O => adenosine pentaphosphate + AMP + 2 H+ (EC 3.6.1.60; RXN-10967)
   enzyme: diadenosine 5',5'''-hexaphosphate hydrolase [Homo sapiens], encoded by NUDT4 (HDCMB47P)
   enzyme: diadenosine hexaphosphate phosphohydrolase [Homo sapiens], encoded by NUDT11 (Q96G61), NUDT10 (Q8NFP7); activated by Mn2+; located in cytosol
   enzyme: diadenosine 5',5'''-hexaphosphate hydrolase [Homo sapiens], encoded by NUDT3 (O95989); activated by Mg2+
- a UDP-sugar + H2O => UMP + an α-D-aldose 1-phosphate + 2 H+ (EC 3.6.1.45; UDPSUGARHYDRO-RXN)
   enzyme: UDP-sugar hydrolase [Escherichia coli], encoded by ushA (b0480); cofactors: Zn2+; activated by Co2+; inhibited by ADP-α-D-glucose (competitive), GDP-α-D-glucose (competitive), CDP-α-D-glucose (competitive); located in periplasm (sensu Gram-negative Bacteria)
- dATP + H2O => dAMP + diphosphate + H+ (EC 3.6.1.M7, 3.6.1.9; RXN0-384)
   enzyme: pyrophosphohydrolase [Escherichia coli], encoded by nudB (b1865); cofactors: Mg2+; inhibited by diphosphate (competitive), dAMP (competitive); located in cytosol
- CPLX0-7748 + H2O => CPXR-MONOMER + phosphate + H+ (EC 3.6.1; RXN0-7299; location: cytosol)
   enzyme: protein phosphoaspartate phosphatase [Escherichia coli], encoded by cpxA (b3911)
